Dysregulation of Mitochondrial Dynamics and the Muscle Transcriptome in ICU Patients Suffering from Sepsis Induced Multiple Organ Failure
Dysregulation of Mitochondrial Dynamics and the Muscle Transcriptome in ICU Patients Suffering from Sepsis Induced Multiple Organ Failure. Katarina Fredriksson, et al. PLoS One. 2008;3(11):e3686. PMC2579334, F3

Ingenuity analyses of micro-array data indicated a canonical pathway involving insulin signalling as significantly changed in muscle of the septic patients in comparison with age-matched controls. Gene descriptions can be found in . Red (and pink) means significantly increased gene expression and blue decreased. The ‘strength’ of the colour is an indication of how up regulated the gene was (with darker red being more up-regulated). Grey is a highly connected gene (to the transcript network that is altered) but itself is not altered at the mRNA level. Blue/Red hybrids are genes identified in the data base where the protein is actually at least two different genes and 1 sub-unit is down, while the other is up.

Text mining of the figure suggests these Homo sapiens genes: VAMP2, CRK, PTEN, GRB2, PDK1, FYN, BAD, PDE3B, CRAT, GRB10, EIF4E
